ARHGAP8
Organism: Homo sapiens

Complexes listed under this subunit:
BNIP2-ARHGAP8 complex: ARHGAP8, BNIP2 [CORUM, Compleat; PMID 12944407]